Pathway: lipopolysaccharide biosynthesis
Organism: Solibacter usitatus (strain Ellin6076)

Class: Bacterial outer membrane biogenesis

Member: 3-deoxy-manno-octulosonate cytidylyltransferase, gene kdsB (Acid_6216), UniProt Q01T78, EC 2.7.7.38
  3-deoxy-alpha-D-manno-oct-2-ulosonate + CTP = CMP-3-deoxy-beta-D-manno-octulosonate + diphosphate [RHEA:23448]
  Location: Cytoplasm
  Function: Activates KDO (a required 8-carbon sugar) for incorporation into bacterial lipopolysaccharide in Gram-negative bacteria.
  Evidence for the pathway: by sequence model
